# isoprenaline
Type: chemical
Organism: Homo sapiens
Identifier: CHEBI:64317

Targets:
- isoprenaline (chemical) up-regulates the activity of ADRB1 by chemical activation. PMID 8982677
- isoprenaline (chemical) up-regulates the activity of ADRB2 by chemical activation. PMID 8982677
- isoprenaline (chemical) up-regulates the activity of ADRB3 by chemical activation. PMID 8982677